MNXR113319: (+)-linalool,[reduced NADPH---hemoprotein reductase]:oxygen oxidoreductase (8-hydroxylating)

Reaction: (S)-linalool + [Reduced NADPH---hemoprotein reductase] + O2 = (6E)-8-hydroxylinalool + [Oxidized NADPH---hemoprotein reductase] + H2O
Not balanced or not checked.
EC numbers: 1.14.14.84 (linalool 8-monooxygenase)

The same reaction in each source database:
- KEGG R09922 ((+)-linalool,[reduced NADPH---hemoprotein reductase]:oxygen oxidoreductase (8-hydroxylating)): (+)-Linalool + [Reduced NADPH---hemoprotein reductase] + Oxygen <=> (6E)-8-Hydroxylinalool + [Oxidized NADPH---hemoprotein reductase] + H2O
